Possible Homo sapiens genes, matched automatically to the figure's text: ATRIP, ATR, TOPBP1, RAD17

Caption: ATR is activated in response to single-stranded DNA generated by replication stress (stalled replication forks) or resected DSBs. Single-stranded DNA (ssDNA) is coated by the tripartite replication protein A (RPA) complex, which recruits the ATR regulator ATRIP. ssDNA-RPA also recruits the Rad17/RFC complex to the replication fork, which loads the 9-1-1 complex (RAD9-HUS1-RAD1). Rad9 then interacts with TopBP1, which plays a critical role in activating ATR. Claspin recruitment to the complex allows ATR to phosphorylate Chk1 (p) and other downstream effectors, which mediate cell cycle arrest to allow for DNA damage repair.
Paper: Modulation of the DNA Damage Response During the Life Cycle of Human Papillomaviruses. Daniel C. Anacker, et al. Virus Res. ;231:41-49. PMC5325762, Figure 4
Pathway figure: The DNA Damage Response During the Life Cycle of Human Papillomaviruses
